Fatty acid metabolism in Papiliotrema laurentii
Subsystem of papla-GEM, a genome-scale metabolic model of Papiliotrema laurentii. It holds 58 reactions and 11 genes.

1. acetyl-CoA C-acyltransferase (palmitoyl-CoA) (r_0100), EC 2.3.1.16
   3-oxooctadecanoyl-CoA + CoA => acetyl-CoA + palmitoyl-CoA  (peroxisome)
   Genes: PAPLA_00899 or PAPLA_01492 or PAPLA_01644
   Rhea 35279; MetaNetX MNXR95204

2. acyl-CoA oxidase (hexadecanoyl-CoA) (r_0123), EC 1.3.3.6
   oxygen + palmitoyl-CoA => hexadec-2-enoyl-CoA + hydrogen peroxide  (peroxisome)
   Genes: PAPLA_02012 or PAPLA_02013

3. acetyl-CoA C-acyltransferase (tetracosanoyl-CoA) (r_0101), EC 2.3.1.16
   3-oxohexacosanoyl-CoA + CoA => acetyl-CoA + tetracosanoyl-CoA  (peroxisome)
   Genes: PAPLA_00899 or PAPLA_01492 or PAPLA_01644
   MetaNetX MNXR124343

4. acyl-CoA oxidase (tetracosanoyl-CoA) (r_2241), EC 1.3.3.6
   oxygen + tetracosanoyl-CoA => hydrogen peroxide + trans-tetracos-2-enoyl-CoA  (peroxisome)
   Genes: PAPLA_02012 or PAPLA_02013

5. acetyl-CoA C-acyltransferase (myristoyl-CoA) (r_0102), EC 2.3.1.16
   3-oxopalmitoyl-CoA + CoA => acetyl-CoA + myristoyl-CoA  (peroxisome)
   Genes: PAPLA_00899 or PAPLA_01492 or PAPLA_01644
   Rhea 18161; KEGG R03991; MetaNetX MNXR95203

6. acyl-CoA oxidase (tetradecanoyl-CoA) (r_0125), EC 1.3.3.6
   myristoyl-CoA + oxygen => hydrogen peroxide + trans-tetradec-2-enoyl-CoA  (peroxisome)
   Genes: PAPLA_02012 or PAPLA_02013
   Rhea 40183; MetaNetX MNXR95366

7. acetyl-CoA C-acetyltransferase (r_0103), EC 2.3.1.9
   2 acetyl-CoA => acetoacetyl-CoA + CoA  (cytoplasm)
   Genes: PAPLA_00899 or PAPLA_01492 or PAPLA_01644
   Rhea 21036; KEGG R00238; MetaNetX MNXR95194

8. acetyl-CoA C-acetyltransferase (r_0104), EC 2.3.1.9
   2 acetyl-CoA => acetoacetyl-CoA + CoA  (mitochondrion)
   Genes: PAPLA_00899 or PAPLA_01492 or PAPLA_01644
   Rhea 21036; KEGG R00238; MetaNetX MNXR95194

9. acetyl-CoA C-acyltransferase (lauroyl-CoA) (r_0105), EC 2.3.1.16
   3-oxotetradecanoyl-CoA + CoA => acetyl-CoA + lauroyl-CoA  (peroxisome)
   Genes: PAPLA_00899 or PAPLA_01492 or PAPLA_01644
   Rhea 31091; KEGG R03858; MetaNetX MNXR95201

10. acyl-CoA oxidase (dodecanoyl-CoA) (r_0121), EC 1.3.3.6
   lauroyl-CoA + oxygen => hydrogen peroxide + trans-dodec-2-enoyl-CoA  (peroxisome)
   Genes: PAPLA_02012 or PAPLA_02013
   Rhea 40171; MetaNetX MNXR95365

11. acetyl-CoA C-acyltransferase (octanoyl-CoA) (r_0106), EC 2.3.1.16
   3-oxodecanoyl-CoA + CoA => acetyl-CoA + octanoyl-CoA  (peroxisome)
   Genes: PAPLA_00899 or PAPLA_01492 or PAPLA_01644
   Rhea 31087; KEGG R03778; MetaNetX MNXR95198

12. acyl-CoA oxidase (octanoyl-CoA) (r_2238), EC 1.3.3.6
   octanoyl-CoA + oxygen => hydrogen peroxide + trans-oct-2-enoyl-CoA  (peroxisome)
   Genes: PAPLA_02012 or PAPLA_02013
   Rhea 40175; MetaNetX MNXR117687

13. acetyl-CoA C-acyltransferase (decanoyl-CoA) (r_0107), EC 2.3.1.16
   3-oxolauroyl-CoA + CoA => acetyl-CoA + decanoyl-CoA  (peroxisome)
   Genes: PAPLA_00899 or PAPLA_01492 or PAPLA_01644
   Rhea 31183; KEGG R04742; MetaNetX MNXR95200

14. acyl-CoA oxidase (decanoyl-CoA) (r_0120), EC 1.3.3.6
   decanoyl-CoA + oxygen => hydrogen peroxide + trans-dec-2-enoyl-CoA  (peroxisome)
   Genes: PAPLA_02012 or PAPLA_02013
   Rhea 40179; MetaNetX MNXR127526

15. acetyl-Coa carboxylase (r_0108), EC 6.3.4.14, 6.4.1.2
   acetyl-CoA + ATP + bicarbonate => ADP + H+ + malonyl-CoA + phosphate  (mitochondrion)
   Genes: PAPLA_05972
   Rhea 11308; KEGG R00742; MetaNetX MNXR95219

16. acetyl-CoA carboxylase, reaction (r_0109), EC 6.3.4.14
   acetyl-CoA + ATP + bicarbonate => ADP + H+ + malonyl-CoA + phosphate  (cytoplasm)
   Genes: PAPLA_00589 and PAPLA_05972
   Rhea 11308; KEGG R00742; MetaNetX MNXR95219

17. fatty-acyl-CoA synthase (n-C16:0CoA) (r_2140), EC 2.3.1.86
   acetyl-CoA + 21 H+ + 7 malonyl-CoA + 14 NADPH => 7 CO2 + 7 CoA + 7 H2O + 14 NADP(+) + palmitoyl-CoA  (cytoplasm)
   Genes: (PAPLA_00121 and PAPLA_00120) or PAPLA_00121

18. fatty-acyl-CoA synthase (n-C18:0CoA) (r_2141), EC 2.3.1.86
   acetyl-CoA + 24 H+ + 8 malonyl-CoA + 16 NADPH => 8 CO2 + 8 CoA + 8 H2O + 16 NADP(+) + stearoyl-CoA  (cytoplasm)
   Genes: (PAPLA_00121 and PAPLA_00120) or PAPLA_00121

19. acyl-CoA oxidase (hexacosanoyl-CoA) (r_0122), EC 1.3.3.6
   hexacosanoyl-CoA + oxygen => hydrogen peroxide + trans-hexacos-2-enoyl-CoA  (peroxisome)
   Genes: PAPLA_02012 or PAPLA_02013
   MetaNetX MNXR124346

20. B-hydroxyacyl-CoA dehydratase (trans-tetradec-2-enoyl-CoA) (r_2168), EC 4.2.1.134
   (S)-3-hydroxytetradecanoyl-CoA <=> H2O + trans-tetradec-2-enoyl-CoA  (endoplasmic reticulum membrane)
   Genes: PAPLA_05164
   Rhea 31171; KEGG R04740; MetaNetX MNXR97891

21. trans-2-enoyl-CoA reductase (n-C14:0CoA) (r_2175), EC 1.3.1.93
   H+ + NADPH + trans-tetradec-2-enoyl-CoA => myristoyl-CoA + NADP(+)  (endoplasmic reticulum membrane)
   Genes: PAPLA_04901
   Rhea 44968; KEGG R03989; MetaNetX MNXR95374

22. B-hydroxyacyl-CoA dehydratase (trans-hexadec-2-enoyl-CoA) (r_2169), EC 4.2.1.134
   (S)-3-hydroxypalmitoyl-CoA <=> H2O + trans-hexadec-2-enoyl-CoA  (endoplasmic reticulum membrane)
   Genes: PAPLA_05164
   Rhea 31163; KEGG R04738; MetaNetX MNXR97892

23. trans-2-enoyl-CoA reductase (n-C16:0CoA) (r_2176), EC 1.3.1.93
   H+ + NADPH + trans-hexadec-2-enoyl-CoA => palmitoyl-CoA + NADP(+)  (endoplasmic reticulum membrane)
   Genes: PAPLA_04901
   Rhea 36143; KEGG R01278; MetaNetX MNXR95375

24. palmitoyl-CoA desaturase (n-C16:0CoA -> n-C16:1CoA), ER membrane (r_2182), EC 1.14.19.1
   H+ + palmitoyl-CoA + oxygen + NADH => 2 H2O + palmitoleoyl-CoA(4-) + NAD  (endoplasmic reticulum membrane)

25. B-hydroxyacyl-CoA dehydratase (trans-octadec-2-enoyl-CoA) (r_2170), EC 4.2.1.134
   3-hydroxyoctadecanoyl-CoA <=> H2O + trans-octadec-2-enoyl-CoA  (endoplasmic reticulum membrane)
   Genes: PAPLA_05164
   Rhea 35347; KEGG R07760; MetaNetX MNXR103466

26. trans-2-enoyl-CoA reductase (n-C18:0CoA) (r_2177), EC 1.3.1.93
   H+ + NADPH + trans-octadec-2-enoyl-CoA => stearoyl-CoA + NADP(+)  (endoplasmic reticulum membrane)
   Genes: PAPLA_04901
   Rhea 35351; KEGG R07761; MetaNetX MNXR97895

27. stearoyl-CoA desaturase (n-C18:0CoA -> n-C18:1CoA), ER membrane (r_2183), EC 1.14.19.1
   H+ + stearoyl-CoA + oxygen + NADH => 2 H2O + NAD + oleoyl-CoA  (endoplasmic reticulum membrane)

28. B-hydroxyacyl-CoA dehydratase (trans-icos-2-enoyl-CoA) (r_2171), EC 4.2.1.134
   3-hydroxyicosanoyl-CoA <=> H2O + trans-icos-2-enoyl-CoA  (endoplasmic reticulum membrane)
   Genes: PAPLA_05164

29. trans-2-enoyl-CoA reductase (n-C20:0CoA) (r_2178), EC 1.3.1.93
   H+ + NADPH + trans-icos-2-enoyl-CoA => icosanoyl-CoA + NADP(+)  (endoplasmic reticulum membrane)
   Genes: PAPLA_04901

30. B-hydroxyacyl-CoA dehydratase (trans-docos-2-enoyl-CoA) (r_2172), EC 4.2.1.134
   3-hydroxydocosanoyl-CoA <=> H2O + trans-docos-2-enoyl-CoA  (endoplasmic reticulum membrane)
   Genes: PAPLA_05164
   Rhea 39187; MetaNetX MNXR103456

31. trans-2-enoyl-CoA reductase (n-C22:0CoA) (r_2179), EC 1.3.1.93
   H+ + NADPH + trans-docos-2-enoyl-CoA => docosanoyl-CoA + NADP(+)  (endoplasmic reticulum membrane)
   Genes: PAPLA_04901
   Rhea 39191; MetaNetX MNXR103457

32. B-hydroxyacyl-CoA dehydratase (trans-tetracos-2-enoyl-CoA) (r_2173), EC 4.2.1.134
   3-hydroxytetracosanoyl-CoA <=> H2O + trans-tetracos-2-enoyl-CoA  (endoplasmic reticulum membrane)
   Genes: PAPLA_05164
   MetaNetX MNXR138742

33. trans-2-enoyl-CoA reductase (n-C24:0CoA) (r_2180), EC 1.3.1.93
   H+ + NADPH + trans-tetracos-2-enoyl-CoA => tetracosanoyl-CoA + NADP(+)  (endoplasmic reticulum membrane)
   Genes: PAPLA_04901

34. B-hydroxyacyl-CoA dehydratase (trans-hexacos-2-enoyl-CoA) (r_2174), EC 4.2.1.134
   (S)-3-hydroxyhexacosanoyl-CoA <=> H2O + trans-hexacos-2-enoyl-CoA  (endoplasmic reticulum membrane)
   Genes: PAPLA_05164

35. trans-2-enoyl-CoA reductase (n-C26:0CoA) (r_2181), EC 1.3.1.93
   H+ + NADPH + trans-hexacos-2-enoyl-CoA => NADP(+) + hexacosanoyl-CoA  (endoplasmic reticulum membrane)
   Genes: PAPLA_04901
   Rhea 39215; MetaNetX MNXR118013

36. acyl-CoA oxidase (palmitoleoyl-CoA) (r_2242), EC 1.3.3.6
   oxygen + palmitoleoyl-CoA(4-) => hydrogen peroxide + trans-2,cis-9-hexadecadienoyl-CoA  (peroxisome)
   Genes: PAPLA_02012 or PAPLA_02013

37. acyl-CoA oxidase (oleoyl-CoA) (r_2245), EC 1.3.3.6
   oleoyl-CoA + oxygen => hydrogen peroxide + trans-2,cis-9-octadecadienoyl-CoA  (peroxisome)
   Genes: PAPLA_02012 or PAPLA_02013

38. acetyl-CoA C-acyltransferase (acetyl-CoA) (r_2283), EC 2.3.1.16
   CoA + acetoacetyl-CoA => 2 acetyl-CoA  (peroxisome)
   Genes: PAPLA_00899 or PAPLA_01492 or PAPLA_01644
   Rhea 21036; KEGG R00238; MetaNetX MNXR95194

39. acetyl-CoA C-acyltransferase (butanoyl-CoA) (r_2284), EC 2.3.1.16
   CoA + 3-oxohexanoyl-CoA => acetyl-CoA + butanoyl-CoA  (peroxisome)
   Genes: PAPLA_00899 or PAPLA_01492 or PAPLA_01644
   Rhea 31111; KEGG R01177; MetaNetX MNXR95196

40. acyl-CoA oxidase (butanoyl-CoA) (r_2236), EC 1.3.3.6
   oxygen + butanoyl-CoA => hydrogen peroxide + but-2-enoyl-CoA  (peroxisome)
   Genes: PAPLA_02012 or PAPLA_02013
   Rhea 41964; MetaNetX MNXR127857

41. acetyl-CoA C-acyltransferase (hexanoyl-CoA) (r_2285), EC 2.3.1.16
   CoA + 3-oxooctanoyl-CoA => acetyl-CoA + hexanoyl-CoA  (peroxisome)
   Genes: PAPLA_00899 or PAPLA_01492 or PAPLA_01644
   Rhea 31203; KEGG R04747; MetaNetX MNXR109092

42. acyl-CoA oxidase (hexanoyl-CoA) (r_2237), EC 1.3.3.6
   oxygen + hexanoyl-CoA => hydrogen peroxide + trans-hex-2-enoyl-CoA  (peroxisome)
   Genes: PAPLA_02012 or PAPLA_02013
   Rhea 40311; MetaNetX MNXR127546

43. acetyl-CoA C-acyltransferase (stearoyl-CoA) (r_2286), EC 2.3.1.16
   CoA + 3-oxoicosanoyl-CoA => acetyl-CoA + stearoyl-CoA  (peroxisome)
   Genes: PAPLA_00899 or PAPLA_01492 or PAPLA_01644

44. acyl-CoA oxidase (octadecanoyl-CoA) (r_0124), EC 1.3.3.6
   oxygen + stearoyl-CoA => hydrogen peroxide + trans-octadec-2-enoyl-CoA  (peroxisome)
   Genes: PAPLA_02012 or PAPLA_02013
   Rhea 38971; MetaNetX MNXR95368

45. acetyl-CoA C-acyltransferase (icosanoyl-CoA) (r_2287), EC 2.3.1.16
   CoA + 3-oxodocosanoyl-CoA => acetyl-CoA + icosanoyl-CoA  (peroxisome)
   Genes: PAPLA_00899 or PAPLA_01492 or PAPLA_01644

46. acyl-CoA oxidase (icosanoyl-CoA) (r_2239), EC 1.3.3.6
   oxygen + icosanoyl-CoA => hydrogen peroxide + trans-icos-2-enoyl-CoA  (peroxisome)
   Genes: PAPLA_02012 or PAPLA_02013

47. acetyl-CoA C-acyltransferase (docosanoyl-CoA) (r_2288), EC 2.3.1.16
   CoA + 3-oxotetracosanoyl-CoA => acetyl-CoA + docosanoyl-CoA  (peroxisome)
   Genes: PAPLA_00899 or PAPLA_01492 or PAPLA_01644

48. acyl-CoA oxidase (docosanoyl-CoA) (r_2240), EC 1.3.3.6
   oxygen + docosanoyl-CoA => hydrogen peroxide + trans-docos-2-enoyl-CoA  (peroxisome)
   Genes: PAPLA_02012 or PAPLA_02013

49. acetyl-CoA C-acyltransferase (cis-tetradec-7-enoyl-CoA) (r_2289), EC 2.3.1.16
   CoA + 3-oxo-cis-hexadec-9-enoyl-CoA => acetyl-CoA + cis-tetradec-7-enoyl-CoA  (peroxisome)
   Genes: PAPLA_00899 or PAPLA_01492 or PAPLA_01644

50. acyl-CoA oxidase (cis-tetradec-7-enoyl-CoA) (r_2243), EC 1.3.3.6
   oxygen + cis-tetradec-7-enoyl-CoA => hydrogen peroxide + trans-2,cis-7-tetradecadienoyl-CoA  (peroxisome)
   Genes: PAPLA_02012 or PAPLA_02013

51. acetyl-CoA C-acyltransferase (cis-dodec-5-enoyl-CoA) (r_2290), EC 2.3.1.16
   CoA + 3-oxo-cis-tetradec-7-enoyl-CoA => acetyl-CoA + cis-dodec-5-enoyl-CoA  (peroxisome)
   Genes: PAPLA_00899 or PAPLA_01492 or PAPLA_01644

52. acyl-CoA oxidase (cis-dodec-5-enoyl-CoA) (r_2244), EC 1.3.3.6
   oxygen + cis-dodec-5-enoyl-CoA => hydrogen peroxide + trans-2,cis-5-dodecadienoyl-CoA  (peroxisome)
   Genes: PAPLA_02012 or PAPLA_02013

53. acetyl-CoA C-acyltransferase (cis-dec-3-enoyl-CoA) (r_2291), EC 2.3.1.16
   CoA + 3-oxo-cis-dodec-5-enoyl-CoA => acetyl-CoA + cis-dec-3-enoyl-CoA  (peroxisome)
   Genes: PAPLA_00899 or PAPLA_01492 or PAPLA_01644

54. acetyl-CoA C-acyltransferase (cis-hexadec-7-enoyl-CoA) (r_2292), EC 2.3.1.16
   CoA + 3-oxo-cis-octadec-9-enoyl-CoA => acetyl-CoA + cis-hexadec-7-enoyl-CoA  (peroxisome)
   Genes: PAPLA_00899 or PAPLA_01492 or PAPLA_01644

55. acyl-CoA oxidase (cis-hexadec-7-enoyl-CoA) (r_2246), EC 1.3.3.6
   oxygen + cis-hexadec-7-enoyl-CoA => hydrogen peroxide + trans-2,cis-7-hexadecadienoyl-CoA  (peroxisome)
   Genes: PAPLA_02012 or PAPLA_02013

56. acetyl-CoA C-acyltransferase (cis-tetradec-5-enoyl-CoA) (r_2293), EC 2.3.1.16
   CoA + 3-oxo-cis-hexadec-7-enoyl-CoA => acetyl-CoA + cis-tetradec-5-enoyl-CoA  (peroxisome)
   Genes: PAPLA_00899 or PAPLA_01492 or PAPLA_01644

57. acyl-CoA oxidase (cis-tetradec-5-enoyl-CoA) (r_2247), EC 1.3.3.6
   oxygen + cis-tetradec-5-enoyl-CoA => hydrogen peroxide + trans-2,cis-5-tetradecadienoyl-CoA  (peroxisome)
   Genes: PAPLA_02012 or PAPLA_02013

58. acetyl-CoA C-acyltransferase (cis-dodec-3-enoyl-CoA) (r_2294), EC 2.3.1.16
   CoA + 3-oxo-cis-tetradec-5-enoyl-CoA => acetyl-CoA + cis-dodec-3-enoyl-CoA  (peroxisome)
   Genes: PAPLA_00899 or PAPLA_01492 or PAPLA_01644

Genes: PAPLA_00899, PAPLA_01492, PAPLA_01644, PAPLA_05972, PAPLA_00589, PAPLA_02012, PAPLA_02013, PAPLA_00121, PAPLA_00120, PAPLA_05164, PAPLA_04901